AMP biosynthesis via de novo pathway in Blochmanniella floridana

Class: Purine metabolism

Sub-pathway: AMP from IMP
Step 1 of 2: Adenylosuccinate synthetase, gene purA (Bfl083), UniProt Q7VQP1, EC 6.3.4.4
  IMP + L-aspartate + GTP = N(6)-(1,2-dicarboxyethyl)-AMP + GDP + phosphate + 2 H(+) [RHEA:15753]
  Cofactors: Mg(2+)
  Location: Cytoplasm
  Evidence for the pathway: by sequence model
